Pathway figure: Phosphosites identified in proteins of the RAS-RAF-MAPK and PI3K-AKT-mTOR signaling pathway in H3255 (left panel) and H1975 (right panel)
Paper: Identifying novel targets of oncogenic EGF receptor signaling in lung cancer through global phosphoproteomics. Xu Zhang, et al. Proteomics. 2015 Jan;15(2-3):340-355. PMC6461560, F4
Text mining of the figure suggests these Homo sapiens genes: EGF, GRB2, MTOR, RPTOR, RICTOR, RPS6KB1, EIF4E, EIF4G1
Text mining of the figure suggests these Mus musculus genes: Egf, Grb2, ras, Mtor, Rptor, Rictor, Rps6kb1, Eif4e, Eif4g1

Caption: Phosphosites identified in proteins of the RAS-RAF-MAPK and PI3K-AKT-mTOR signaling pathway in H3255 (left panel) and H1975 (right panel). Colors represent specific alterations in M/L (EGF/serum starved) and H/M (erlotinib+EGF/EGF) ratios as indicated.
